Scheme of the post squalene pathway for cholesterol biosynthesis
Triterpenoids in Echinoderms: Fundamental Differences in Diversity and Biosynthetic Pathways. Emily J. S. Claereboudt, et al. Mar Drugs. 2019 Jun;17(6):352. PMC6627624, F7

Scheme of the post squalene pathway for cholesterol biosynthesis. SQE: Squalene epoxydase; LAS: Lanosterol synthase; CYP51: Lanosterol-14α-demethylase; 14RED: Sterol-14-reductase; SMO: Sterol-4α-methyl-oxidase; C4D: C4 decarboxylase; SKR: sterone ketoreductase; SI: Sterol-8-isomerase; C5DES: Sterol-C5-desaturase; 24RED: Sterol-24-reductase; 7RED: Sterol-7-reductase. Reproduced with permission from Marijanovic et al., Molecular Endocrinology, published by Oxford University Press (2003), enzymes names were simplified.

Possible Homo sapiens genes, matched automatically to the figure's text: SMO, BOC, SI
Possible Mus musculus genes, matched automatically to the figure's text: Cyp51, Smo, Boc
